clasto-lactacystin beta-lactone
Mus musculus, Comparative Toxicogenomics Database, MeSH C098869

Clasto-lactacystin beta-lactone results in decreased secretion of protein alternative form:
- Pdyn (PMID 17670969)
